MNXR96925: Chondroitin sulfate E proteoglycan protease, lysosome (endosome)

Reaction: Chondroitin sulfate E (GalNAc4,6diS-GlcA) proteoglycan (MNXM6211) + H2O (WATER) = Protein serine (MNXM728739) + Chondroitin sulfate E (GalNAc4,6diS-GlcA), free chain (MNXM8413)
Not balanced or not checked.

The same reaction in each source database:
- BiGG CSEPASEly (Chondroitin sulfate E proteoglycan protease, lysosome (endosome)): Protein-linked serine residue (glycosaminoglycan attachment site) + Chondroitin sulfate E (GalNAc4,6diS-GlcA), free chain = Chondroitin sulfate E (GalNAc4,6diS-GlcA) proteoglycan + H2O H2O
